A compound

Properties
Formula: C22H26N4O3
Exact mass: 394.2005
Mol weight: 394.47

Classification
Narcotics and psychotropics in Japan [br08308.html] > Narcotics by Cabinet Order Article 1 (163 substances)

This compound is N-Pyrrolidino etonitazene.
KEGG compound C22701
Also called: Etonitazepyne

Cross-references
PubChem: 497620056
